A KEGG ortholog group

[Functional classification]
- KEGG Orthology (KO) > Brite Hierarchies > Protein families: genetic information processing > Ribosome biogenesis
- Ribosome biogenesis > Prokaryotic type > ribosomal protein modification factors

The ortholog described above: 16S rRNA processing protein RimM
KEGG ortholog K02860
Symbol: rimM

[Genes in model organisms]
- Escherichia coli K-12 MG1655: rimM
- Bacillus subtilis subsp. subtilis 168: rimM
- Mycobacterium tuberculosis H37Rv: rimM
- Pseudomonas aeruginosa PAO1: rimM
- Synechocystis sp. PCC 6803: slr0808

[Cross-references]
- COG: COG0806

[References]
- Bylund GO et al. RimM and RbfA are essential for efficient processing of 16S rRNA in Escherichia coli. J Bacteriol 180:73-82 (1998) PMID:9422595
